Defective ABCG5 causes sitosterolemia

Organism: Homo sapiens
Source: Reactome R-HSA-5679096

ATP-binding cassette sub-family G member 5 (ABCG5 aka sterolin-1), is a "half transporter", that forms a complex with another half transporter ABCG8 (aka sterolin-2) in the endoplasmic reticulum. This complex translocates to the plasma membrane to mediate the ATP-dependent intestinal absorption and facilitation of biliary secretion of cholesterol and phytosterols (e.g. sitosterol). Defects in either of these half transporters result in loss of enterocyte discrimination between cholesterol and sitosterol causing sterol accumulation and predisposition for atherosclerosis. Defects in ABCG5 are the cause of sitosterolemia (MIM:210250), characterised by unrestricted intestinal absorption of both cholesterol and plant-derived sterols causing hypercholesterolemia and premature coronary atherosclerosis. Patients with sitosterolemia absorb between 15 and 60% of ingested sitosterol and excrete only a fraction of this into the bile (Berge et al. 2000, Othman et al. 2013, Yu et al. 2014).
PMID: 24252657, 11099417, 24267242

Part of: ABC transporter disorders

Steps:

1. Defective ABCG5 (in ABCG5:ABCG8) does not transport sterols from cytosol to extracellular region
Failed reaction: it does not take place, and no products form. Normal inputs: sterols + H2O + ATP
Location: cytosol
Defective catalyst: mutant ABCG5:ABCG8 [plasma membrane], lacking its normal ABC-type sterol transporter activity
ATP-binding cassette sub-family G member 5 (ABCG5 aka sterolin-1), is a "half transporter", that forms a complex with another half transporter ABCG8 (aka sterolin-2) in the endoplasmic reticulum. This complex translocates to the plasma membrane to mediate the ATP-dependent intestinal absorption and facilitation of biliary secretion of cholesterol and phytosterols (eg sitosterol). Defects in either of these half transporters result in loss of enterocyte discrimination between cholesterol and sitosterol causing sterol accumulation and predisposition for atherosclerosis. Defects in ABCG5 are the cause of sitosterolemia (MIM:210250), characterised by unrestricted intestinal absorption of both cholesterol and plant-derived sterols causing hypercholesterolemia and premature coronary atherosclerosis. Mutations causing sitosterolemia include R408*, R243*, R389H, R419H, Q16* and R446* (Berge et al. 2000, Lee et al. 2001, Rios et al. 2010, Mannucci et al. 2007).
Where:
  sterols = any of CHOL, phytosterols
  CHOL = cholesterol
  mutant ABCG5:ABCG8 = complex of ABCG8, ABCG5 mutants
  ABCG5 mutants = any of ABCG5 Q16*, ABCG5 R243*, ABCG5 R389H, ABCG5 R408*, ABCG5 R419H, ABCG5 R446*
PMID: 20719861, 17976197, 11138003, 11099417

Participating genes (2): ABCG5, ABCG8